Organism: Homo sapiens

Regulation collected from pathway and interaction resources:
Signalling regulators without a cited paper, each activates [this gene product]: TRAPPC1+TRAPPC2B+TRAPPC3+TRAPPC4+TRAPPC5+TRAPPC6A, TRAPPC1+TRAPPC2B+TRAPPC3+TRAPPC4+TRAPPC5+TRAPPC6B, TRAPPC1+TRAPPC2+TRAPPC3+TRAPPC4+TRAPPC5+TRAPPC6A, TRAPPC1+TRAPPC2+TRAPPC3+TRAPPC4+TRAPPC5+TRAPPC6B [KEGG-MEDICUS]
hsa-miR-107 targets the mRNA of [this gene product] [miRecords; PMID 19688090]
hsa-miR-502-3p targets the mRNA of [this gene product] [miRDeathDB, ncRDeathDB; PMID 22580605]
hsa-miR-502-5p targets the mRNA of [this gene product] [miRDeathDB, miRTarBase, ncRDeathDB; PMID 22580605]
Binding partners, no direction known: CHM [BioGRID, HPRD; PMID 9437002]; GDI1 [BioGRID, HINT, HPRD, SPIKE; PMID 8836150, 33961781, 35271311, 16713569]; GOLGA2 [HINT, HPRD, Lit-BM-17, SPIKE; PMID 11306556, 15796781, 35271311]; MICAL1 [HPRD, SPIKE; PMID 15796781]; MICAL2 [HINT, HPRD; PMID 15694364, 27552051]; OCRL [HINT, IntAct, Lit-BM-17; PMID 21378754, 25107275]; RABIF [HINT, HuRI, IntAct; PMID 33961781, 35271311, 32296183]; RUSC2 [DOMINO, HPRD, Lit-BM-17, SPIKE; PMID 15796781]

Intercellular roles and location: intracellular

Target: RAB1B
Identifier: Q9H0U4
Protein name: Ras-related protein Rab-1B